Reaction: H+ + NADPH + O2 + 2,4-Pentanedione <-> Unknown + H2O + NADP+ (SABIO-RK)
MetaNetX Reaction: MNXR131169

Pseudomonas fluorescens: 4-hydroxyacetophenone monooxygenase (EC 1.14.13.84), hapE (Q93TJ5). Source: Substrate specificity and enantioselectivity of 4-hydroxyacetophenone monooxygenase (PMID 12514023).
  - NADPH + O2 + H+ + 2,4-Pentanedione => NADP+ + Unknown + H2O; cofactor FAD; rate law Michaelis-Menten; recombinant; pH 7.5, 30 °C; concentration(2,4-Pentanedione) 0 to 0.02 M, kcat/Km(2,4-Pentanedione) 430 M^-1 s^-1, kcat 2.1 ± 0.5 s^-1, Km(2,4-Pentanedione) 0.0049 ± 0.0009 M, concentration(NADPH) 0.00025 M